MIBiG BGC0001554: coenzyme F430

Organism: Methanosarcina barkeri str. Fusaro (NCBI taxon 269797)
Biosynthetic class: other
Locus: NC_007355.1, positions 400369-406343
Annotation: completeness unknown, quality questionable.

Compounds
- coenzyme F430: C42H51N6NiO13-, 905.2873 Da; SMILES C[C@@]12CC(=O)N[C@@]13C[C@H]4[C@H]([C@](C(=N4)C[C@@H]5[C@H]([C@@H]6CCC(=O)/C(=C/7\[C@H]([C@@H](/C(=C/C(=N3)[C@H]2CCC(=O)O)/[N-]7)CC(=O)O)CCC(=O)O)/C6=N5)CC(=O)O)(C)CC(=O)N)CCC(=O)O.[Ni]

Genes, in cluster order
- cfbA (MBAR_RS01875, WP_011305381.1): sirohydrochlorin nickelochelatase. EC 4.99.1.3
- cfbE (MBAR_RS01880, WP_011305382.1): coenzyme F430 synthase
- cfbD (MBAR_RS01885, WP_011305383.1): Ni-sirohydrochlorin a,c-diamide reductive cyclase catalytic subunit. EC 6.3.3.7
- cfbC (MBAR_RS01890, WP_011305384.1): Ni-sirohydrochlorin a,c-diamide reductive cyclase ATP-dependent reductase subunit. predicted role: other
- cfbB (MBAR_RS01895, WP_011305385.1): Ni-sirohydrochlorin a,c-diamide synthase

References: PMID 28225763